TRAPPC3 (trafficking protein particle complex 3)
Signalling relations curated in SPIKE. Organism: Homo sapiens.

Interacts with: TRAPPC9 [PMID 18930054]; KLHL8 (IP) [PMID 16713569]; MED4 (Y2H) [PMID 16189514]; TRAPPC6B (IP) [PMID 18930054]; TRAPPC6A (Y2H) [PMID 16189514]; TRAPPC2L (Y2H) [PMID 17145710]